MNXR200389: reaction in the MetaNetX namespace

Reaction: a tRNAGln + L-glutamyl-5'-AMP = AMP + an L-glutamyl-[tRNAGlu]
Not balanced or not checked.
Compounds:
- a tRNAGln (MNXM71; metacycM:GLN-tRNAs), C28H34N11O21P3*, charge -3, SMILES [*]OP(=O)([O-])OC[C@H]1O[C@@H](N2C=CC(N)=NC2=O)[C@H](O)[C@@H]1OP(=O)([O-])OC[C@H]1O[C@@H](N2C=CC(N)=NC2=O)[C@H](O)[C@@H]1OP(=O)([O-])OC[C@H]1O[C@@H](N2C=NC3=C(N)N=CN=C32)[C@H](O)[C@@H]1O
- L-glutamyl-5'-AMP (MNXM747803; chebi:144941), C15H20N6O10P, charge -1, SMILES NC1=NC=NC2=C1N=CN2[C@@H]1O[C@H](COP(=O)([O-])OC(=O)[C@@H]([NH3+])CCC(=O)[O-])[C@@H](O)[C@H]1O
- AMP (MNXM728294; chebi:456215), C10H12N5O7P, charge -2, SMILES NC1=NC=NC2=C1N=CN2[C@@H]1O[C@H](COP(=O)([O-])[O-])[C@@H](O)[C@H]1O
- an L-glutamyl-[tRNAGlu] (MNXM731033; metacycM:Charged-GLT-tRNAs), C33H41N12O24P3*, charge -3, SMILES [*]OP(=O)([O-])OC[C@H]1O[C@@H](N2C=CC(N)=NC2=O)[C@H](O)[C@@H]1OP(=O)([O-])OC[C@H]1O[C@@H](N2C=CC(N)=NC2=O)[C@H](O)[C@@H]1OP(=O)([O-])OC[C@H]1O[C@@H](N2C=NC3=C(N)N=CN=C32)[C@H](OC(=O)[C@@H]([NH3+])CCC(=O)[O-])[C@@H]1O

The same reaction in each source database:
- MetaCyc RXN-23918: (L-glutamyl)adenylate + a tRNAGln => an L-glutamyl-[tRNAGln] + AMP + H+
